ACOT8 (Homo sapiens): relations recorded in Recon X
These relations were computed from reaction records, so a cited paper may support only one of the underlying steps.

ACOT8 catalyses a step that follows the step catalysed by ABCD1 [PMID 9153233, 10092594, 10578051, 16103133, 16940157, 17039367 and 1 more]; ACAA1 [PMID 1121274, 1679347, 3746130, 6378901, 6766863, 7487879 and 38 more]; ACAA2 [PMID 7567999, 18371312]; ACAT2 [PMID 1121274, 3746130, 6378901, 9153233, 10092594, 10578051 and 9 more]; ACOT2 [PMID 1121274, 3746130, 6378901, 9153233, 10092594, 10578051 and 8 more]; ACOT4 [PMID 1121274, 3746130, 6378901, 9153233, 10092594, 10578051 and 10 more]; ACOX1 [PMID 9153233, 9827430, 10092594, 10578051, 11124748, 12651823 and 5 more]; ACOX3 [PMID 1121274, 1679347, 3746130, 6378901, 7487879, 8188243 and 5 more]; ACSL1 [PMID 1121274, 3746130, 6378901, 9153233, 9784915, 10092594 and 14 more]; ACSL3 [PMID 1121274, 3746130, 6378901, 9153233, 9784915, 10092594 and 14 more]; ACSL4 [PMID 1121274, 3746130, 6378901, 9153233, 9784915, 10092594 and 14 more]; ACSL5 [PMID 1121274, 3746130, 6378901, 9153233, 9784915, 10092594 and 14 more]; ALDOB [PMID 1121274, 1735445, 1988962, 2355017, 3746130, 6361812 and 13 more]; ALDOC [PMID 1121274, 1735445, 1988962, 2355017, 3746130, 6361812 and 13 more]; BAAT [PMID 1121274, 3746130, 6378901, 9153233, 10092594, 10578051 and 10 more]; CMPK1 [PMID 179827, 9305892, 10462544, 11912132]; CRAT [PMID 1121274, 3746130, 6378901, 7654220, 7829107, 9153233 and 11 more]; CROT [PMID 2005, 1121274, 3746130, 6378901, 7829107, 9153233 and 16 more]; EHHADH [PMID 1121274, 1679347, 3746130, 6378901, 7487879, 8188243 and 10 more]; GGT1 [PMID 4452359, 6137188, 7567999, 7834997, 8962082, 11750882]; GGT5 [PMID 4452359, 6137188, 7567999, 7834997, 8962082, 11750882]; GNPAT [PMID 1121274, 3746130, 6378901, 9153233, 9459311, 10092594 and 9 more]; HADHB [PMID 7567999, 7639525]; HSD17B4 [PMID 1121274, 1679347, 3746130, 6378901, 7487879, 8188243 and 16 more]; IDH1 [PMID 1121274, 1735445, 1988962, 2355017, 3746130, 6361812 and 13 more].
ACOT8 catalyses a step that follows the step catalysed by IDH2 [PMID 1121274, 1735445, 1988962, 2355017, 3746130, 6361812 and 13 more]; ITPA [PMID 1121274, 1735445, 1988962, 2355017, 3746130, 6361812 and 13 more]; MLYCD [PMID 1121274, 3746130, 6378901, 10092594, 10455107, 11013297 and 4 more]; MYO5B [PMID 7567999]; NME1 [PMID 179827, 9305892]; NME2 [PMID 179827, 9305892]; NME3 [PMID 179827, 9305892]; NME6 [PMID 179827, 9305892]; SCP2 [PMID 1121274, 1703300, 3746130, 6378901, 8656081, 9153233 and 14 more]; SI [PMID 179827, 9305892, 11945275]; SLC27A2 [PMID 1121274, 3746130, 6378901, 9153233, 9784915, 10092594 and 14 more]; TUBA8 [PMID 9153233, 9827430, 10092594, 10578051, 11124748, 12651823 and 5 more]; UGP2 [PMID 179827, 9119383, 9305892].
ACOT8 catalyses a step that precedes the step catalysed by ABCD1 [PMID 9153233, 10092594, 10578051, 16103133, 16940157]; ACAA1 [PMID 1121274, 1679347, 3746130, 3821403, 6378901, 6766863 and 48 more]; ACAA2 [PMID 7567999, 18371312]; ACOT4 [PMID 1121274, 3746130, 6378901, 9153233, 10092594, 10578051 and 10 more]; ACOX1 [PMID 1121274, 3746130, 3821403, 6378901, 7876265, 9153233 and 25 more]; ACOX2 [PMID 11673457, 12054595]; ACOX3 [PMID 1121274, 1679347, 3746130, 6378901, 7487879, 8188243 and 17 more]; ACSL1 [PMID 1121274, 3746130, 6378901, 9153233, 9784915, 10092594 and 17 more]; ACSL3 [PMID 1121274, 3746130, 6378901, 9153233, 9784915, 10092594 and 16 more]; ACSL4 [PMID 1121274, 3746130, 6378901, 9153233, 9784915, 10092594 and 16 more]; ACSL5 [PMID 1121274, 3746130, 6378901, 9153233, 9784915, 10092594 and 16 more]; ALDH5A1 [PMID 179827, 4276999, 9305892, 11945275]; ALDOB [PMID 1121274, 1735445, 1988962, 2355017, 3746130, 6361812 and 15 more]; ALDOC [PMID 1121274, 1735445, 1988962, 2355017, 3746130, 6361812 and 15 more]; AMACR [PMID 1121274, 3746130, 6378901, 12543708]; BAAT [PMID 1121274, 3746130, 6378901, 9153233, 10092594, 10578051 and 12 more]; CANT1 [PMID 179827, 9305892, 12234496, 12600208]; CMPK1 [PMID 179827, 9305892, 10462544, 11912132]; CRAT [PMID 1121274, 3746130, 6378901, 7654220, 7829107, 9153233 and 13 more]; CROT [PMID 2005, 1121274, 3746130, 6378901, 7829107, 9153233 and 16 more]; CTPS1 [PMID 179827, 9305892]; CTPS2 [PMID 179827, 9305892]; EHHADH [PMID 1121274, 1679347, 3746130, 6378901, 7487879, 8188243 and 16 more]; GGT1 [PMID 4452359, 6137188, 7567999, 7834997, 8962082, 11750882]; GGT5 [PMID 4452359, 6137188, 7567999, 7834997, 8962082, 11750882].
ACOT8 catalyses a step that precedes the step catalysed by HADHB [PMID 7567999, 7639525]; HSD17B4 [PMID 1121274, 1679347, 3746130, 3821403, 6378901, 7487879 and 31 more]; KIAA0319 [PMID 179827, 4276999, 9305892, 11945275]; MYO5B [PMID 7567999]; NME1 [PMID 179827, 9305892]; NME2 [PMID 179827, 9305892]; NME3 [PMID 179827, 9305892]; NME6 [PMID 179827, 9305892]; SCP2 [PMID 1121274, 1703300, 3746130, 6378901, 8656081, 9153233 and 18 more]; SI [PMID 179827, 9305892, 11945275]; SLC27A2 [PMID 1121274, 3746130, 6378901, 9153233, 9784915, 10092594 and 21 more]; TUBA8 [PMID 1121274, 3746130, 3821403, 6378901, 7876265, 9153233 and 25 more]; UAP1 [PMID 179827, 9305892, 9603950]; UAP1L1 [PMID 179827, 9305892, 9603950]; UGP2 [PMID 179827, 9119383, 9305892].
ACOT8 controls consumption of (13E)-16-carboxy-Delta(13)-17,18,19,20-tetranor-leukotriene E4 [PMID 11673457]; 18-carboxy-19,20-dinor-leukotriene E4 [PMID 11673457]; 3alpha,7alpha-dihydroxy-5beta-cholestan-26-oyl-CoA [PMID 1121274, 3746130, 6378901, 12543708]; Omega-Carboxy-trinor-leukotriene B4 [PMID 11673457]; adipoyl-CoA [PMID 15007068, 18538142]; behenate [PMID 9153233, 10092594, 10578051, 16103133, 16940157]; chenodeoxycholate [PMID 10817395, 10944470, 11454857, 11673457]; chenodeoxycholoyl-CoA [PMID 1121274, 3746130, 6378901, 10817395, 10944470, 11454857 and 2 more]; cholate [PMID 10817395, 10944470, 11454857, 11673457]; choloyl-CoA(4-) [PMID 10092594, 10817395, 10944470, 11454857, 11673457, 12543708]; coenzyme A(4-) [PMID 1121274, 3746130, 6378901, 9153233, 10092594, 10578051 and 8 more]; icosanoate [PMID 9153233, 10092594, 10578051, 16103133, 16940157]; icosanoyl-CoA [PMID 9153233, 10092594, 10578051, 16103133, 16940157]; octadecanoate [PMID 9153233, 10092594, 10578051, 16103133, 16940157]; palmitoyl-CoA(4-) [PMID 10092594]; propionate [PMID 11013297]; propionyl-CoA(4-) [PMID 1121274, 3746130, 6378901, 11013297, 12543708]; stearoyl-CoA(4-) [PMID 9153233, 10092594, 10578051, 16103133, 16940157]; succinyl-CoA(5-) [PMID 15007068, 18538142]; tetracosanoate [PMID 9153233, 10092594, 10578051, 16103133, 16940157]; tetracosanoyl-CoA [PMID 9153233, 10092594, 10578051, 16103133, 16940157]; trans-Hexadec-2-enoyl-[acp] [PMID 7567999].
ACOT8 controls production of (13E)-16-carboxy-Delta(13)-17,18,19,20-tetranor-leukotriene E4 [PMID 11673457]; 18-carboxy-19,20-dinor-leukotriene E4 [PMID 11673457]; 3alpha,7alpha-dihydroxy-5beta-cholestan-26-oyl-CoA [PMID 1121274, 3746130, 6378901, 12543708]; Omega-Carboxy-trinor-leukotriene B4 [PMID 11673457]; adipic acid [PMID 15007068, 18538142]; behenate [PMID 9153233, 10092594, 10578051, 16103133, 16940157]; chenodeoxycholate [PMID 10817395, 10944470, 11454857, 11673457]; chenodeoxycholoyl-CoA [PMID 1121274, 3746130, 6378901, 10817395, 10944470, 11454857 and 2 more]; cholate [PMID 10092594, 10817395, 10944470, 11454857, 11673457, 12543708]; choloyl-CoA(4-) [PMID 10817395, 10944470, 11454857, 11673457]; coenzyme A(4-) [PMID 1121274, 3746130, 6378901, 9153233, 10092594, 10578051 and 12 more]; dodecanedioic acid [PMID 15007068, 18538142]; hexadecanoic acid [PMID 10092594]; icosanoate [PMID 9153233, 10092594, 10578051, 16103133, 16940157]; icosanoyl-CoA [PMID 9153233, 10092594, 10578051, 16103133, 16940157]; octadecanoate [PMID 9153233, 10092594, 10578051, 16103133, 16940157]; propionate [PMID 11013297]; propionyl-CoA(4-) [PMID 1121274, 3746130, 6378901, 11013297, 12543708]; sebacic acid [PMID 15007068, 18538142]; stearoyl-CoA(4-) [PMID 9153233, 10092594, 10578051, 16103133, 16940157]; suberic acid [PMID 15007068, 18538142]; succinate(2-) [PMID 15007068, 18538142]; tetracosanoate [PMID 9153233, 10092594, 10578051, 16103133, 16940157]; tetracosanoyl-CoA [PMID 9153233, 10092594, 10578051, 16103133, 16940157]; trans-Hexadec-2-enoyl-[acp] [PMID 7567999].
ACOT8 controls transport of the chemical UTP(4-) [PMID 179827, 9305892].